# LiuR regulon

Organism: Pseudoalteromonas haloplanktis TAC125
Source: RegPrecise 3
Regulator type: Transcription factor
Regulation mode: repressor
Size: 26 genes in 9 operons
Method: comparative genomics reconstruction; positions are relative to the first gene's start codon

Regulated operons:
Operon etfD
  Sites: GCTGACGTGCACGTCAAC at -190 (score 4.8); ATTGACGTAAACATCAAC at -141 (score 4.6)
  etfD (PSHAa1619): Electron transfer flavoprotein-ubiquinone oxidoreductase (EC 1.5.5.1)
Operon liuR-liuA-liuB-liuC-liuD-liuE-liuF-liuG
  Site: CTTTACCTTTACGTAAAC at -60 (score 6)
  liuR (PSHAa1453): Predicted transcriptional regulator LiuR of leucine degradation pathway, MerR family
  liuA (PSHAa1452): Isovaleryl-CoA dehydrogenase (EC 1.3.99.10)
  liuB (PSHAa1451): Methylcrotonyl-CoA carboxylase carboxyl transferase subunit (EC 6.4.1.4)
  liuC (PSHAa1450): Methylglutaconyl-CoA hydratase (EC 4.2.1.18)
  liuD (PSHAa1449): Methylcrotonyl-CoA carboxylase biotin-containing subunit (EC 6.4.1.4)
  liuE (PSHAa1448): Hydroxymethylglutaryl-CoA lyase (EC 4.1.3.4)
  liuF (PSHAa1447): Succinyl-CoA:3-ketoacid-coenzyme A transferase subunit A (EC 2.8.3.5)
  liuG (PSHAa1446): Succinyl-CoA:3-ketoacid-coenzyme A transferase subunit B (EC 2.8.3.5)
Operon ivdA-ivdB-ivdC-ivdD-ivdE-ivdF-ivdG
  Site: ATTTACGTTGGCGTAAAC at -113 (score 5.3)
  ivdA (PSHAa1454): 3-ketoacyl-CoA thiolase [isoleucine degradation] (EC 2.3.1.16)
  ivdB (PSHAa1455): Methylmalonate-semialdehyde dehydrogenase (EC 1.2.1.27)
  ivdC (PSHAa1456): Branched-chain acyl-CoA dehydrogenase (EC 1.3.99.12)
  ivdD (PSHAa1457): Enoyl-CoA hydratase (EC 4.2.1.17)
  ivdE (PSHAa1458): Enoyl-CoA hydratase [valine degradation] (EC 4.2.1.17) / Enoyl-CoA hydratase [isoleucine degradation] (EC 4.2.1.17)
  ivdF (PSHAa1459): 3-hydroxyisobutyrate dehydrogenase (EC 1.1.1.31)
  ivdG (PSHAa1460): 3-hydroxyacyl-CoA dehydrogenase [isoleucine degradation] (EC 1.1.1.35)
Operon PSHAa0586-PSHAa0587
  Site: CTTTACTTAAAAGTTAAC at -129 (score 4.6)
  PSHAa0586: hypothetical protein
  PSHAa0587: Sodium:solute symporter family protein
Operon acdH
  Site: GTTTACGTTCACGTAAAG at -122 (score 6.2)
  acdH (PSHAb0374): Acyl-CoA dehydrogenase, short-chain specific (EC 1.3.99.2)
Operon yciK
  Site: GTTAAACTTAACGTAAAC at -110 (score 5.1)
  yciK (PSHAa1343): Oxidoreductase, short-chain dehydrogenase/reductase family
Operon ldh
  Sites: CGTTACGTTCACGTAAGC at -74 (score 5.3); GTTCACGTAAGCGTAAGC at -68 (score 5)
  ldh (PSHAa1167): Leucine dehydrogenase (EC 1.4.1.9)
Operon etfB-etfA
  Sites: GTTGATGTTTACGTCAAT at -96 (score 4.8); GTTGACGTGCACGTCAGC at -47 (score 4.8)
  etfB (PSHAa1618): Electron transfer flavoprotein, beta subunit
  etfA (PSHAa1617): Electron transfer flavoprotein, alpha subunit
Operon bkdA1-bkdA2-bkdB
  Site: CTTTACGTTAACGTAAAG at -132 (score 6.3)
  bkdA1 (PSHAa1632): Branched-chain alpha-keto acid dehydrogenase, E1 component, alpha subunit (EC 1.2.4.4)
  bkdA2 (PSHAa1631): Branched-chain alpha-keto acid dehydrogenase, E1 component, beta subunit (EC 1.2.4.4)
  bkdB (PSHAa1630): Dihydrolipoamide acyltransferase component of branched-chain alpha-keto acid dehydrogenase complex (EC 2.3.1.168)

Biological process: Branched-chain amino acid degradation
Regulator family: MerR
Regulator locus tag: PSHAa1453
Regulog: LiuR - Alteromonadales
